One subsystem of Curated model of A. baumannii AYE (BioModels MODEL2406250007), a genome-scale metabolic model of Acinetobacter baumannii AYE: 1 reaction and 8 genes.

reaction | equation | compartment | EC | gene rule | PMID
HEXACP | Acetyl-ACP + 7 Malonyl-[acyl-carrier protein] + 14 NADPH -> 7 Acyl carrier protein + 7 CO2 + Hexanoyl acyl carrier protein + 14 NADP+ | cytosol | - | ABAYE_RS07935 or ABAYE_RS08850 or ABAYE_RS11380 or (ABAYE_RS14915 and ABAYE_RS16180 and ABAYE_RS14690 and ABAYE_RS12850 and ABAYE_RS08270) | -

Genes: ABAYE_RS07935, ABAYE_RS08850, ABAYE_RS11380, ABAYE_RS14915, ABAYE_RS16180, ABAYE_RS14690, ABAYE_RS12850, ABAYE_RS08270

Subsystem: Fatty acid biosynthesis      (hexadecanoic acid; c16:0)